Complex: WIP-WASp-actin-myosin-IIa complex
Species: Homo sapiens
Database: CORUM
Description: The multiprotein complex is important for NK cell function. Killer cell immunoglobulin-like receptor inhibitory signaling affects proteins involved in cytoskeletal rearrangements. WIP plays a central role in the formation of the complex and in the regulation of NK cell activity.
Functions: cytoskeleton; actin cytoskeleton organization; response to stimulus
Cell line: NK cells
Purification: coimmunoprecipitation
Reference: PMID 16606694

Subunits (6):
- ACTA2 (actin alpha 2, smooth muscle): Actin, aortic smooth muscle
- MYH9 (myosin heavy chain 9): Myosin-9
- MYL12A (myosin light chain 12A): Myosin regulatory light chain 12A
- MYL6 (myosin light chain 6): Myosin light polypeptide 6
- WAS (WASP actin nucleation promoting factor): Actin nucleation-promoting factor WAS
- WIPF1 (WAS/WASL interacting protein family member 1): WAS/WASL-interacting protein family member 1
